Protein complexes predicted from mass spectrometry experiments, hu.MAP 3.0, confidence level 1 of 6 (1 is the highest)
Organism: Homo sapiens

Complex 02480.1: DOK3, QTRT2
Complex 02481.1: SNX2, SNX1, PAMR1, SNX32, SNX6, SNX5
Complex 02482.1: EID2, BCL2L10
Complex 02483.1: CRYGN, B9D1
Complex 02484.1: ZNF574, TRIM41
Complex 02485.1: HSPB6, MAP1B
Complex 02486.1: BDH1, LPCAT4
Complex 02487.1: TRIM13, KIR3DL2
Complex 02488.1: RARA, RARB
Complex 02489.1: MCM9, PSG8
Complex 02490.1: ZNF266, ZNF394
Complex 02491.1: LAMP2, SERHL2
Complex 02492.1: ZNF302, SH3GLB2, SH3GLB1
Complex 02493.1: TSPAN7, PLD5, ENGASE, PITHD1
Complex 02494.1: GLT8D2, CHST7
Complex 02495.1: RILPL1, MTSS2
Complex 02496.1: SLCO6A1, RNASE7
Complex 02497.1: NDUFAF2, TOPBP1, CBLN4, IGSF9, MGAT4B, NRXN3
Complex 02498.1: TYMS, SMS, PKN2, FRMPD2
Complex 02499.1: NPAS3, ABCC12, ABCC11
Complex 02500.1: N4BP1, HARS1, SP3, NR2C2AP, SGCZ
Complex 02501.1: PAX5, PAX2, PAX8
Complex 02502.1: TAFA5, LRRC4B
Complex 02503.1: MAGEB2, ZBTB41, PURB
Complex 02504.1: LRRC41, ZC3H15, DRG1
Complex 02505.1: FECH, ALKBH8
Complex 02506.1: CPB1, MCFD2, TFAP2B, DOHH, EIF5A2
Complex 02507.1: HBE1, HBG1
Complex 02508.1: OR14J1, PRSS21
Complex 02509.1: ALAD, VWA3B, RASGRP2, THAP4
Complex 02510.1: BCL2L2, BMF
Complex 02511.1: SLITRK3, ERBB2, RHBDF2
Complex 02512.1: GLI3, THSD4
Complex 02513.1: ACOT2, ACOT1
Complex 02514.1: TSPY2, TSPY3, TSPY8
Complex 02515.1: DEK, PDAP1, TSLIG3A, RTRAF, RTCB
Complex 02516.1: SSTR5, HOXD12, KLRB1
Complex 02517.1: HTRA2, TRAF2, TRAF1, BIRC3, IKBKE, TANK
Complex 02518.1: TLR3, SLC41A3
Complex 02519.1: HENMT1, PECR
